FMNL1-DT (Homo sapiens): relations recorded in Comparative Toxicogenomics Database

FMNL1-DT is affected by gold molecular entity [PMID 34973136].